Candidate Homo sapiens genes, from OCR of the figure and alias matching: PIK3R5, PIK3CA, PIK3CG, PIK3R3, PIK3CB, PIK3R4, AKT1, AKT2, PIK3R6, PIK3CD, AKT3

Caption: Optogenetic control of phosphatidylinositol signaling. In the CLICR strategy, endogenous receptor tyrosine kinases (RTKs) were put under BL control via AtCRY2-mediated clustering, and the PI3K/Akt signal pathway could be optogenetically manipulated. Once activated by the RTK, the PI3K kinase phosphorylates phosphatidylinositol (PI) to produce the phosphoinositides PIP2 and PIP3. In turn, the Akt kinase binds to PIP3, is thereby activated and elicits downstream responses. Optogenetic intervention in the pathway was also accomplished at the level of PI3K via AtCRY2:AtCIB1-mediated membrane recruitment and concomitant activation., Likewise, the Akt kinase could be directly controlled by translocating it to the membrane upon BL exposure, again using the AtCRY2:AtCIB1 system.–
Paper: Blue-Light Receptors for Optogenetics. Aba Losi, et al. Chem Rev. 2018 Nov 14;118(21):10659-10709. PMC6500593, Figure 22
Pathway figure: Optogenetic control of phosphatidylinositol signaling
